Glycogen biosynthesis in Acholeplasma laidlawii (strain PG-8A)

Class: Glycan biosynthesis

Member: Glycogen synthase, gene glgA (ACL_0518), UniProt A9NFK6, EC 2.4.1.21
  [(1->4)-alpha-D-glucosyl](n) + ADP-alpha-D-glucose = [(1->4)-alpha-D-glucosyl](n+1) + ADP + H(+) [RHEA:18189]
  Evidence for the pathway: by sequence model
